Emerging Therapies for Systemic Lupus Erythematosus - Focus on Targeting Interferon-alpha
Emerging Therapies for Systemic Lupus Erythematosus - Focus on Targeting Interferon-alpha. Eben I. Lichtman, et al. Clin Immunol. ;143(3):210-221. PMC3358492, Figure 1

Shown is a simplified model of how aberrant IFNα production can occur in SLE patients. Inherently abnormal T and B lymphocyte signaling in conjunction with innate immune stimulation via endogenous and/or exogenous triggers leads to a vicious cycle of autoantibody-immune complex signaling. The putative autoantigens in SLE form complexes with a myriad of autoantibodies produced in SLE. These complexes have been shown to trigger TLR signaling in antigen-presenting cells, in particular TLR7 and TLR9 in plasmacytoid dendritic cells (pDC). These endosomal ligands can also physiologically be triggered by viral or bacterial nucleic acids. The DNA/RNA molecules could be released from either pathogens or commensals which then amplify the IFNα circuit in SLE patients. Endosomal TLR7/9 signaling leads to interferon regulator factor (IRF) 5/7 activation and induction of IFNα gene production. Translated and secreted IFNα can in turn stimulate T and B cells as well as augment TLR signaling, closing the cycle that leads to ongoing IFNα pathway activation. Shown in red are some of the current approaches described in the main text that attenuate this vicious cycle. A, blockade of TLR signaling (at various levels) via novel TLR7/9 inhibitors; B, endosomal inhibition of TLR7/9 with antimalarials like hydroxychloroquine (which is only one of many modes of action of antimalarials); C, direct targeting of IFNα via monoclonal antibodies; D, indirect targeting of IFNα using a kinoid that leads to an endogenous T- and B-cell mediated anti-IFNα response after vaccination.

Possible Mus musculus genes, matched automatically to the figure's text: Ifna, Tlr7, Irf7, Irf5
